Subunit: RBBP8
Organism: Homo sapiens

Complexes listed under this subunit:
- RBBP8 x8 [PDB; PDB:7bgf, PDB:4d2h]